Relations of Homo sapiens RN7SL477P in Comparative Toxicogenomics Database, through Pathway Commons

RN7SL477P is affected by testosterone [PMID 33359661].